Ortholog: G2/mitotic-specific cyclin-B3
KEGG ortholog K21771
Symbol: CCNB3

## Pathways
* FoxO signaling pathway (map04068)
* Cell cycle (map04110)
* Cellular senescence (map04218)
* Progesterone-mediated oocyte maturation (map04914)
* Human immunodeficiency virus 1 infection (map05170)

## Functional classification
* KEGG Orthology (KO) > Brite Hierarchies > Protein families: genetic information processing > DNA replication proteins
* KEGG Orthology (KO) > Brite Hierarchies > Protein families: genetic information processing > Chromosome and associated proteins
* DNA replication proteins > Eukaryotic type > DNA Replication Termination Factors > Prevention of re-replication factors
* Chromosome and associated proteins > Eukaryotic type > Centrosome formation proteins > Cyclins

## Genes in model organisms
* Homo sapiens (human): CCNB3
* Mus musculus (house mouse): Ccnb3
* Drosophila melanogaster (fruit fly): CycB3
* Caenorhabditis elegans (nematode): cyb-3
* Rattus norvegicus (rat): Ccnb3
* Danio rerio (zebrafish): ccnb3

## References
* Nguyen TB et al. Characterization and expression of mammalian cyclin b3, a prepachytene meiotic cyclin. J Biol Chem 277:41960-9 (2002) doi:10.1074/jbc.M203951200
* Deyter GM et al. Caenorhabditis elegans cyclin B3 is required for multiple mitotic processes including alleviation of a spindle checkpoint-dependent block in anaphase chromosome segregation. PLoS Genet 6:e1001218 (2010) doi:10.1371/journal.pgen.1001218
